Organism: Homo sapiens
EC: 2.8.1.2

Function
Transfer of a sulfur ion to cyanide or to other thiol compounds. Also has weak rhodanese activity. May have a role in cyanide degradation or in thiosulfate biosynthesis.

Reactions catalysed
3-Mercaptopyruvic acid + Cyanide => Pyruvic acid + Thiocyanate

Enzyme or complex: 3-mercaptopyruvate sulfurtransferase (MPST, UniProt P25325)